Reaction: a fibrin + H2O = N-terminal L-alpha-amino-acid residue + C-terminal proteinogenic amino-acid residue
Mass and charge balanced.
Compounds:
- a fibrin (MNXM11580; metacycM:Fibrin), C4H4N2O2*4, charge 0, SMILES [*]N[C@@H]([*])C(=O)N[C@@H]([*])C([*])=O
- H2O (WATER; mnx:WATER), H2O, charge 0, SMILES [H]O[H]
- N-terminal L-alpha-amino-acid residue (MNXM729029; chebi:78597), C2H4NO*2, charge 1, SMILES [*]C(=O)[C@H]([*])[NH3+]
- C-terminal proteinogenic amino-acid residue (MNXM729060; chebi:90782), C2H2NO2*2, charge -1, SMILES [*]N[C@@H]([*])C(=O)[O-]

The same reaction in each source database:
- MetaCyc: a fibrin + H2O => a peptide + a peptide

Names: plasmin
EC numbers: 3.4.21.7 (plasmin)
Source identifiers: MetaCyc 3.4.21.7-RXN
MetaNetX MNXR115493
